PKD1L1-AS1 (Homo sapiens): relations recorded in Comparative Toxicogenomics Database

PKD1L1-AS1 is affected by aldehyde [PMID 25014914]; butanal [PMID 26079696]; pentanal [PMID 26079696]; propanal [PMID 26079696]; silicon dioxide [PMID 25895662].